References for The Ligand-gated Pi-stacked Synthetic Ion Channel (LP-SIC) Family (TC 1.D.101)
============================================================

Sakai, N., P. Talukdar, and S. Matile. (2006). Use of the exciton chirality method in the investigation of ligand-gated synthetic ion channels. Chirality 18: 91-94.
Talukdar, P., G. Bollot, J. Mareda, N. Sakai, and S. Matile. (2005). Ligand-gated synthetic ion channels. Chemistry 11: 6525-6532.